MNXR193504: reaction in the MetaNetX namespace

Reaction: alpha-L-Fuc-(1->2)-beta-D-Gal-(1->3)-alpha-D-GlcNAc-PP-undecaprenol (MNXM1132541) + an NDP-D-ribose (MNXM1134087) = beta-D-Ribf-(1->4)-[alpha-L-Fuc-(1->2)]-beta-D-Gal-(1->3)-alpha-D-GlcNAc-PP-undecaprenol (MNXM1132542) + H(+) (MNXM1) + a nucleoside diphosphate (MNXM735701)
Mass and charge balanced.
EC numbers: 2.4.1

The same reaction in each source database:
- MetaCyc RXN-21894: an NDP-D-ribose + alpha-L-Fuc-(1->2)-beta-D-Gal-(1->3)-alpha-D-GlcNAc-PP-undecaprenol => a nucleoside diphosphate + beta-D-Ribf-(1->4)-[alpha-L-Fuc-(1->2)]-beta-D-Gal-(1->3)-alpha-D-GlcNAc-PP-undecaprenol + H+
